MerR - Burkholderia
Burkholderia, RegPrecise 3

Biological process: Mercury resistance
Effector: Mercury ion, (Hg2+)
Regulator family: MerR
Regulator type: Transcription factor
Regulation mode: activator
Genomes: Burkholderia xenovorans LB400 (8 genes); Burkholderia glumae BGR1 (2 genes)
Most common sites: ACTCCGTACATGACTACGGAAG, ACTCCGTACTCAGGTACGCACC, ACTCCGTAGTCGACTACGGAAG

Regulated gene orthologs, most conserved first:
- merC (Mercury uptake inner membane protein): 2 of 2 genomes (Bxe_C1214, bglu_2p0790)
- merA (Mercuric ion reductase (EC 1.16.1.1)): 2 of 2 genomes (Bxe_C1213, bglu_2p0780)
- merT (Mercury uptake inner membane protein): 1 of 2 genomes (Bxe_C1216)
- merP (Periplasmic mercury (+2) binding protein): 1 of 2 genomes (Bxe_C1215)
- merD (Mercuric resistance operon coregulator): 1 of 2 genomes (Bxe_C1212)
- merE (Putative mercury resistance protein): 1 of 2 genomes (Bxe_C1211)
